Pathway figure: NLRP3 inflammasome activation
Paper: Inflammasome as an Effective Platform for Fibrosis Therapy. Ting-Ting Chen, et al. J Inflamm Res. 2021;14:1575-1590. PMC8069677, F2
Text mining of the figure suggests these Homo sapiens genes: ADM, YME1L1, NLRP3, IL16, IL18, NFKB1, STS, PYCARD, CTSA, CTSB, CTSC, CTSD, CTSE, CTSF, CTSG, CTSH, CTSK, CTSL, CTSO, CTSS, CTSV, CTSW, CTSZ

Caption: Mechanism of NLRP3 inflammasome activation. NLRP3 inflammasome activation requires two signals to mediate both IL-1β and IL-18 production, including the priming and the activation signals. The NLRP3 inflammasome is activated by a variety of the pathogen-associated molecular patterns (PAMPs) and danger-associated molecular patterns (DAMPs). The first signal activates the NF-κB pathway, leading to upregulation of pro-IL-1β, pro-IL-18 and NLRP3 protein levels. The second signal is activated in response to various stimuli (eg, K+ efflux, ROS and cathepsin B) and promotes the assembly of ASC and pro-caspase-1, leading to activation of the NLRP3 inflammasome complex. The activation drives NLRP3 inflammasome to mediate active caspase-1 production, followed by the maturation and secretion of IL-1β and IL-18. Active caspase-1 also cleaves gasdermin D (GSDMD), which allows the N-terminal domain of GSDMD to form pores in the plasma membrane. This facilitates IL-1β and-18 release and causes a lytic form of cell death (pyroptosis), which supports inflammation.
